a mature peptidoglycan with D,D cross-links (meso-diaminopimelate containing) (cpd35083) in ModelSEED biochemistry

formula C74H111N14O40R3, charge -4; SMILES *O[C@@H]1O[C@H](CO)[C@@H](O[C@@H]2O[C@H](CO)[C@@H](O*)[C@H](O)[C@H]2NC(C)=O)[C@H](O[C@H](C)C(=O)N[C@@H](C)C(=O)N[C@H](CCC(=O)N[C@@H](CCC[C@@H]([NH3+])C(=O)[O-])C(=O)N[C@H](C)C(=O)N[C@H](CCC[C@H](NC(=O)CC[C@@H](NC(=O)[C@H](C)NC(=O)[C@@H](C)O[C@H]2[C@H](O[C@@H]3O[C@H](CO)[C@@H](O*)[C@H](O)[C@H]3NC(C)=O)C3COC(O3)[C@@H]2NC(C)=O)C(=O)[O-])C(=O)N[C@H](C)C(=O)[O-])C(=O)[O-])C(=O)[O-])[C@H]1NC(C)=O

MetaCyc CPD0-2579

Formed in:
- a nascent peptidoglycan with D,D cross-links (meso-diaminopimelate containing) <=> H+ + Bactoprenyl diphosphate + a mature peptidoglycan with D,D cross-links (meso-diaminopimelate containing) (rxn43349)
Consumed in:
- H2O + a mature peptidoglycan with D,D cross-links (meso-diaminopimelate containing) <=> GlcNAc-1,6-anhydro-MurNAc-(L-alanyl-gamma-D-glutamyl-meso-2,6-diaminopimeloyl-D-alanine) tetrapeptide + CPD-17931 (rxn59595)